Pathway figure: Mechanisms of ATM, ATR and WEE1 in cell cycle arrest
Paper: Synthetic Lethality‐Based Targets and Their Exploration in Tumour Combination Strategies. Lingya Wu, et al. J Cell Mol Med. 2025 Aug;29(16). PMC12381573, F3
Candidate Homo sapiens genes, from OCR of the figure and alias matching: ATM, RAD50, MRE11, RAD17, ETAA1, ATRIP, ATR, TOPBP1, SMARCAL1, WEE1, CDK2, CDK1

Caption: The mechanisms of ATM, ATR and WEE1 in cell cycle arrest. ATM is recruited and activated by the MRE11‐RAD50‐NBS1 complex (MRN complex) on double‐strand breaks (DSBs). ATM signalling subsequently triggers the activation of the CHK2 kinase, which phosphorylates and stabilises the tumour suppressor p53. As a transcription factor, p53 binds to the promoter region of the p21 gene, thereby activating p21 transcription. This leads to the inhibition of CDK2 activity and arrests the cell cycle at the G1/S checkpoint. ATR, in conjunction with ATRIP, binds to single‐stranded DNA (ssDNA) wrapped with RPA, TopBP1, and ETAA1 to facilitate ATR's activation. ATR then phosphorylates itself and CHK1, initiating a signalling cascade. Concurrently, ATR inhibits SMARCAL1 to halt the progression of the replication fork. The activation of CHK1 subsequently promotes the degradation of CDC25, which dephosphorylates and activates CDK1/2. CHK1 also activates WEE1, which further inhibits the activity of CDK1/2. These reactions collectively arrest the cell cycle at the G2/M checkpoint by inhibiting CDK, allowing time for DNA repair. Notably, in addition to CDC25 and WEE1, CHK1 can also activate p53, serving as a crossover point between ATM and ATR signalling pathways. Created with BioRender.com
